CYB5D1 (Homo sapiens): relations recorded in Recon X
The pairs below are inferred automatically from reactions and complexes. Any citations are for those, not for the pair itself.

CYB5D1 catalyses a step that follows the step catalysed by ALDH1A1 [PMID 2296157, 6487654, 15987839, 18831974]; ALDH1A2 [PMID 2296157, 6487654, 15987839, 18831974]; ALDH1A3 [PMID 2296157, 6487654, 15987839, 18831974]; ALDH3A1 [PMID 2296157, 6487654, 15987839, 18831974]; ALDH3A2 [PMID 2296157, 6487654, 15987839, 18831974]; ALDH3B1 [PMID 2296157, 6487654, 15987839, 18831974]; ALDH3B2 [PMID 2296157, 6487654, 15987839, 18831974]; ALDH7A1 [PMID 2296157, 6487654, 15987839, 18831974]; ALDH9A1 [PMID 2296157, 6487654, 15987839, 18831974]; COX4I1 [PMID 10869362, 12241082, 18831974]; COX4I2 [PMID 10869362, 12241082, 18831974]; COX5A [PMID 10869362, 12241082, 18831974]; COX5B [PMID 10869362, 12241082, 18831974]; COX6A1 [PMID 10869362, 12241082, 18831974]; COX6A2 [PMID 10869362, 12241082, 18831974]; COX6B1 [PMID 10869362, 12241082, 18831974]; COX6B2 [PMID 10869362, 12241082, 18831974]; COX6C [PMID 10869362, 12241082, 18831974]; COX7A1 [PMID 10869362, 12241082, 18831974]; COX7A2 [PMID 10869362, 12241082, 18831974]; COX7A2L [PMID 10869362, 12241082, 18831974]; COX7B [PMID 10869362, 12241082, 18831974]; COX7B2 [PMID 10869362, 12241082, 18831974]; COX7C [PMID 10869362, 12241082, 18831974]; COX8A [PMID 10869362, 12241082, 18831974].
CYB5D1 catalyses a step that follows the step catalysed by COX8C [PMID 10869362, 12241082, 18831974]; CYC1 [PMID 18831974]; LDHA [PMID 2440048, 11377399, 15240094, 18831974]; LDHAL6A [PMID 2440048, 11377399, 15240094, 18831974]; LDHAL6B [PMID 2440048, 11377399, 15240094, 18831974]; LDHB [PMID 2440048, 11377399, 15240094, 18831974]; SLC16A3 [PMID 7835905, 8476015, 9425115, 9508842, 9649795, 9786900 and 7 more]; SLC16A7 [PMID 7835905, 8476015, 9425115, 9508842, 9649795, 9786900 and 7 more]; SLC16A8 [PMID 7835905, 8476015, 9425115, 9508842, 9649795, 9786900 and 7 more]; SLC7A9 [PMID 12739169, 18831974]; UEVLD [PMID 2440048, 11377399, 15240094, 18831974]; UQCR10 [PMID 18831974]; UQCR11 [PMID 18831974]; UQCRB [PMID 18831974]; UQCRC1 [PMID 18831974]; UQCRC2 [PMID 18831974]; UQCRFS1 [PMID 18831974]; UQCRH [PMID 18831974]; UQCRQ [PMID 18831974].
CYB5D1 catalyses a step that precedes the step catalysed by APRT [PMID 6014, 20958, 4383524, 4391087, 7107625, 7107626 and 4 more]; CAD [PMID 6469715, 10347152, 18831974]; COX4I1 [PMID 10869362, 12241082, 18831974]; COX4I2 [PMID 10869362, 12241082, 18831974]; COX5A [PMID 10869362, 12241082, 18831974]; COX5B [PMID 10869362, 12241082, 18831974]; COX6A1 [PMID 10869362, 12241082, 18831974]; COX6A2 [PMID 10869362, 12241082, 18831974]; COX6B1 [PMID 10869362, 12241082, 18831974]; COX6B2 [PMID 10869362, 12241082, 18831974]; COX6C [PMID 10869362, 12241082, 18831974]; COX7A1 [PMID 10869362, 12241082, 18831974]; COX7A2 [PMID 10869362, 12241082, 18831974]; COX7A2L [PMID 10869362, 12241082, 18831974]; COX7B [PMID 10869362, 12241082, 18831974]; COX7B2 [PMID 10869362, 12241082, 18831974]; COX7C [PMID 10869362, 12241082, 18831974]; COX8A [PMID 10869362, 12241082, 18831974]; COX8C [PMID 10869362, 12241082, 18831974]; CYC1 [PMID 18831974]; GPT [PMID 11863375, 18831974]; GPT2 [PMID 11863375, 18831974]; HPRT1 [PMID 6014, 20958, 4383524, 4391087, 7107625, 7107626 and 4 more]; LDHA [PMID 2440048, 11377399, 15240094, 18831974]; LDHAL6A [PMID 2440048, 11377399, 15240094, 18831974].
CYB5D1 catalyses a step that precedes the step catalysed by LDHAL6B [PMID 2440048, 11377399, 15240094, 18831974]; LDHB [PMID 2440048, 11377399, 15240094, 18831974]; LDHD [PMID 11955284, 12127981, 18831974]; NME1 [PMID 1296212, 3003500, 4762917, 4797019, 4822504, 5059882 and 4 more]; NME1-NME2 [PMID 1296212, 3003500, 4762917, 4797019, 4822504, 5059882 and 4 more]; NME2 [PMID 1296212, 3003500, 4762917, 4797019, 4822504, 5059882 and 4 more]; NME3 [PMID 1296212, 3003500, 4762917, 4797019, 4822504, 5059882 and 4 more]; NME4 [PMID 1296212, 3003500, 4762917, 4797019, 4822504, 5059882 and 4 more]; NME5 [PMID 1296212, 3003500, 4762917, 4797019, 4822504, 5059882 and 4 more]; NME6 [PMID 1296212, 3003500, 4762917, 4797019, 4822504, 5059882 and 4 more]; NME7 [PMID 1296212, 3003500, 4762917, 4797019, 4822504, 5059882 and 4 more]; PKLR [PMID 1296212, 3003500, 4762917, 4797019, 4822504, 5059882 and 4 more]; PKM [PMID 1296212, 3003500, 4762917, 4797019, 4822504, 5059882 and 4 more]; SLC16A3 [PMID 7835905, 8476015, 9425115, 9508842, 9649795, 9786900 and 5 more]; SLC16A7 [PMID 7835905, 8476015, 9425115, 9508842, 9649795, 9786900 and 6 more]; SLC7A6 [PMID 12739169, 18831974]; SLC7A9 [PMID 12739169, 18831974]; UEVLD [PMID 2440048, 11377399, 15240094, 18831974]; UQCR10 [PMID 18831974]; UQCR11 [PMID 18831974]; UQCRB [PMID 18831974]; UQCRC1 [PMID 18831974]; UQCRC2 [PMID 18831974]; UQCRFS1 [PMID 18831974]; UQCRH [PMID 18831974].
CYB5D1 catalyses a step that precedes the step catalysed by UQCRQ [PMID 18831974].
CYB5D1 controls consumption of (S)-lactate [PMID 18831974]; ferricytochrome c [PMID 18831974].
CYB5D1 controls production of ferrocytochrome c [PMID 18831974]; pyruvate [PMID 18831974].